Curated chemical-gene interactions, Comparative Toxicogenomics Database
Organism: Mus musculus

Interactions in context:
- the compound promotes the reaction [BEST1 protein results in increased transport of Bromides] (PMID 19828819)
- the compound promotes the reaction [BEST1 protein results in increased transport of Chlorides] (PMID 19828819)
- the compound promotes the reaction [BEST1 protein results in increased transport of Fluorides] (PMID 19828819)
- the compound promotes the reaction [BEST1 protein results in increased transport of Iodides] (PMID 19828819)
- [the compound results in increased abundance of Calcium] which results in increased activity of BEST1 protein (PMID 19828819)

Compound: PAR-1-activating peptide (MeSH C462999)
